MNXR195326: dihydroorotate dehydrogenase (quinone)

Reaction: Reduced DHOD (MNXM1137610) + orotate (MNXM235) + O2 (MNXM735438) = Oxidized DHOD-orotate complex (MNXM1137614) + H2O2 (MNXM732620)
Not balanced or not checked.
Compounds:
- Reduced DHOD (MNXM1137610; sabiorkM:32536)
- orotate (MNXM235; chebi:30839), C5H3N2O4, charge -1, SMILES O=C1C=C(C(=O)[O-])NC(=O)N1
- O2 (MNXM735438; chebi:15379), O2, charge 0, SMILES O=O
- Oxidized DHOD-orotate complex (MNXM1137614; sabiorkM:32540)
- H2O2 (MNXM732620; chebi:16240), H2O2, charge 0, SMILES [H]OO[H]
EC numbers: 1.3.5.2 (dihydroorotate dehydrogenase (quinone))

The same reaction in each source database:
- SABIO-RK 15970: O2 + Orotate + Reduced DHOD = H2O2 + Oxidized DHOD-orotate complex
